Relations of Homo sapiens CTRL in Comparative Toxicogenomics Database, through Pathway Commons

CTRL is affected by 2,3,7,8-tetrachlorodibenzodioxine [PMID 29704546]; CH-223191 [PMID 29704546]; Copper [PMID 20971185]; N(alpha)-methyl-L-tryptophan [PMID 31054353]; N-acetyl-L-cysteine [PMID 31276663]; benzo[a]pyrene [PMID 27901495]; bisphenol A [PMID 31601247]; gold molecular entity [PMID 34973136]; methotrexate [PMID 24449571]; nickel atom [PMID 24768652, 25583101]; ozone [PMID 35430440]; plumbagin [PMID 31276663]; quercetin [PMID 21632981]; silicon dioxide [PMID 25895662]; sunitinib [PMID 31533062]; tamoxifen [PMID 15590111]; theophylline [PMID 18951874]; uranium atom [PMID 15672453]; urethane [PMID 28818685]; valproic acid [PMID 29154799].